Pathway figure: Function and regulation of phospholipid signalling in plants
Paper: Function and regulation of phospholipid signalling in plants. Hong-Wei Xue, et al. Biochem J. 2009 Jul 15;421(Pt 2):145-156. PMC2708932, Figure 1

Caption: The isoform numbers of the key enzymes in Arabidopsis (At) and rice are indicated. Abbreviations: PI, phosphoinositide; PI5K, phosphoinositide 5-kinase.
